Pathway figure: Intestinal permeability defects: Is it time to treat?
Paper: Intestinal permeability defects: Is it time to treat?. Matthew A. Odenwald, et al. Clin Gastroenterol Hepatol. ;11(9):1075-1083. PMC3758766, F1
Candidate Homo sapiens genes, from OCR of the figure and alias matching: IL13, TLR1, TNF, TLR6, TLR8, TLR9, APC, TLR5, IFNA1, TLR10, TLR2, TLR4, TLR7, TLR3

Caption: a) The intestinal epithelium normally provides an effective barrier to macromolecules, bacterial products, and food antigens, but a small percentage can cross the tight junction (dashed arrow). In genetically susceptible individuals, translocation of luminal materials has been proposed to trigger exaggerated mucosal immune activation and cytokine release (e.g. IL-13, TNF, IFN-γ), which subsequently activates two distinct pathways of trans-tight junction flux. These are referred to as the pore (thin arrow) and leak (bold arrow) pathways, and are selectively activated by IL-13 and TNF, respectively. Increased tight junction permeability may lead to further translocation of macromolecules from the lumen into the lamina propria and amplification of mucosal immune activation. In the absence of appropriate regulatory signals, this vicious cycle may progress to disease.b) Intestinal permeability is most commonly measured by fractional urinary excretion of orally ingested probes. These probes can cross the intestinal epithelium by the paracellular pathway and enter the blood stream. They are then filtered by the glomerulus and excreted in the urine. Ideal probes are not metabolized in the intestinal lumen or blood, are readily filtered by the glomerulus, and are not actively absorbed or secreted in the kidney. Fractional urinary excretion can therefore be used as an indirect measure of intestinal permeability.
